iEC1349_Crooks: genome-scale metabolic model of Escherichia coli ATCC 8739
A model in the BiGG Models knowledgebase.

The model has 2756 reactions, 1946 metabolites and 1348 genes. Metabolites by compartment: cytosol 1128, periplasm 477, extracellular space 341.
The model file names no subsystems; reactions are grouped by the subsystem or pathway that their identifiers have in BiGG, VMH, KEGG or MetaCyc, so a group may be only a fragment of its pathway.

Subsystems (reactions, genes):
- Extracellular exchange: 336, 0
- Transport, Inner Membrane: 319, 240
- Transport, Outer Membrane Porin: 278, 7
- Glycerophospholipid metabolism: 248, 26
- Cofactor and Prosthetic Group Biosynthesis: 227, 179
- Alternate Carbon Metabolism: 198, 176
- Nucleotide Salvage Pathway: 143, 78
- Cell Envelope Biosynthesis: 133, 52
- Inorganic Ion Transport and Metabolism: 112, 82
- Reactions with no subsystem: 80, 43
- Lipopolysaccharide Biosynthesis / Recycling: 62, 47
- Membrane Lipid Metabolism: 60, 15
- Oxidative Phosphorylation: 54, 99
- Arginine and proline metabolism: 47, 41
- Transport, Outer Membrane: 46, 24
- Murein Recycling: 38, 29
- Transport: 26, 8
- Purine and Pyrimidine Biosynthesis: 25, 22
- Tyrosine, Tryptophan, and Phenylalanine Metabolism: 24, 24
- tRNA charging: 22, 24
- Glycolysis / Gluconeogenesis: 22, 33
- Threonine and Lysine Metabolism: 20, 21
- Nitrogen metabolism: 16, 20
- Valine, leucine, and isoleucine metabolism: 16, 15
- Murein Biosynthesis: 15, 10
- Methionine Metabolism: 14, 14
- Citric Acid Cycle: 14, 22
- Glycine and Serine Metabolism: 14, 15
- Cysteine Metabolism: 13, 25
- Pentose phosphate pathway: 12, 15
- Pyruvate metabolism: 10, 39
- Alanine and Aspartate Metabolism: 10, 13
- Histidine metabolism: 10, 9
- Aromatic Acid Breakdown: 10, 12
- Methylglyoxal Metabolism: 9, 8
- Folate Metabolism: 9, 10
- Intracellular demand: 8, 0
- Anaplerotic Reactions: 8, 10
- Glutamate metabolism: 6, 11
- Biomass and maintenance functions: 4, 2
- Glyoxylate Metabolism: 4, 4
- Pyrimidine catabolism: 4, 2
- Tyrosine metabolism: 3, 1
- Alternate Carbon: 2, 1
- ROS Detoxification: 2, 4
- Alternate Carbon source: 2, 1
- penicillin breakdown: 2, 4
- Benzoate degradation: 1, 1
- Alternate Carbon and Nitrogen source, Amines and Polyamines Metabolism: 1, 1
- Glycine, serine and threonine metabolism: 1, 1
- Glutathione metabolism: 1, 1
- Butanoate metabolism: 1, 2
- Iron uptake and metabolism: 1, 3
- Selenoamino acid metabolism: 1, 1
- superoxide radicals degradation: 1, 1
- Cofactor and Prosthetic Group Metabolism: 1, 4
- Nucleotides and nucleic acids: 1, 0
- 4 hydroxyphenylacetate catabolism: 1, 1
- Phenylacetyl-CoA pathway: 1, 3
- Phenylalanine metabolism: 1, 5
- Galactose metabolism: 1, 1
- Aromatic Compounds Degradation, B Ketoadipate pathway: 1, 1
- Oxidoreduction of electron transfer metabolites: 1, 3
- Carbohydrates and related molecules: 1, 1
- Sulfite metabolism: 1, 1
- Other Amino Acid Metabolism: 1, 1

Biomass reaction E. coli biomass objective function (iJO1366) - WT - with 53.95 GAM estimate: 0.000223 10-Formyltetrahydrofolate [cytosol] + 0.000223 2-Demethylmenaquinol 8 [cytosol] + 2.5e-05 [2Fe-2S] iron-sulfur cluster [cytosol] + 0.000248 [4Fe-4S] iron-sulfur cluster [cytosol] + 0.000223 5-Methyltetrahydrofolate [cytosol] + 0.000279 Acetyl-CoA [cytosol] + 0.000223 Adenosylcobalamin [cytosol] + 0.499149 L-Alanine [cytosol] + 0.000223 S-Adenosyl-L-methionine [cytosol] + 0.28742 L-Arginine [cytosol] + 0.234232 L-Asparagine [cytosol] + 0.234232 L-Aspartate [cytosol] + 54.12 ATP [cytosol] + 0.000116 Bis-molybdopterin guanine dinucleotide [cytosol] + 2e-06 Biotin [cytosol] + 0.004952 Calcium [cytosol] + 0.000223 Chorismate [cytosol] + 0.004952 Chloride [cytosol] + 0.002944 Cardiolipin (tetrahexadecanoyl, n-C16:0) [periplasm] + 0.00229 Cardiolipin (tetrahexadec-9-enoyl, n-C16:1) [periplasm] + 0.00118 Cardiolipin (tetraoctadec-11-enoyl, n-C18:1) [periplasm] + 0.000168 Coenzyme A [cytosol] + 2.4e-05 Co2+ [cytosol] + 0.008151 Core oligosaccharide lipid A [extracellular space] + 0.129799 CTP [cytosol] + 0.000674 Copper [cytosol] + 0.088988 L-Cysteine [cytosol] + 0.024805 DATP [cytosol] + 0.025612 DCTP [cytosol] + 0.025612 DGTP [cytosol] + 0.024805 DTTP [cytosol] + 0.000223 Enterochelin [cytosol] + 0.000223 Flavin adenine dinucleotide oxidized [cytosol] + 0.006388 Fe2+ [cytosol] + 0.007428 Iron (Fe3+) [cytosol] + 0.255712 L-Glutamine [cytosol] + 0.255712 L-Glutamate [cytosol] + 0.595297 Glycine [cytosol] + 0.154187 Glycogen [cytosol] + 0.000223 Reduced glutathione [cytosol] + 0.209121 GTP [cytosol] + 48.7529 H2O [cytosol] + 0.000223 Heme O [cytosol] + 0.092056 L-Histidine [cytosol] + 0.282306 L-Isoleucine [cytosol] + 0.18569 Potassium [cytosol] + 0.437778 L-Leucine [cytosol] + 3e-06 Lipoate (protein bound) [cytosol] + 0.333448 L-Lysine [cytosol] + 3.1e-05 Malonyl CoA [cytosol] + 0.149336 L-Methionine [cytosol] + 0.008253 Magnesium [cytosol] + 0.000223 5,10-Methylenetetrahydrofolate [cytosol] + 0.000658 Manganese [cytosol] + 7e-06 Molybdate [cytosol] + 7e-06 Molybdopterin cytosine dinucleotide [cytosol] + 7e-06 Molybdopterin guanine dinucleotide [cytosol] + 0.000223 Menaquinol 8 [cytosol] + 0.001345 Two linked disacharide tripeptide murein units (uncrosslinked, middle of chain) [periplasm] + 0.000605 Two disacharide linked murein units, tripeptide crosslinked tetrapeptide (A2pm->D-ala) (middle of chain) [periplasm] + 0.005381 Two linked disacharide tetrapeptide murein units (uncrosslinked, middle of chain) [periplasm] + 0.005448 Two disacharide linked murein units, tetrapeptide corsslinked tetrapeptide (A2pm->D-ala) (middle of chain) [periplasm] + 0.000673 Three disacharide linked murein units (tetrapeptide crosslinked tetrapeptide (A2pm->D-ala) & tetrapeptide corsslinked tetrapeptide (A2pm->D-ala)) (middle of chain) [periplasm] + 0.001787 Nicotinamide adenine dinucleotide [cytosol] + 4.5e-05 Nicotinamide adenine dinucleotide - reduced [cytosol] + 0.000112 Nicotinamide adenine dinucleotide phosphate [cytosol] + 0.000335 Nicotinamide adenine dinucleotide phosphate - reduced [cytosol] + 0.012379 Ammonium [cytosol] + 0.000307 Nickel [cytosol] + 0.012366 Phosphatidylethanolamine (dihexadecanoyl, n-C16:0) [cytosol] + 0.031798 Phosphatidylethanolamine (dihexadecanoyl, n-C16:0) [periplasm] + 0.009618 Phosphatidylethanolamine (dihexadec-9enoyl, n-C16:1) [cytosol] + 0.024732 Phosphatidylethanolamine (dihexadec-9enoyl, n-C16:1) [periplasm] + 0.004957 Phosphatidylethanolamine (dioctadec-11-enoyl, n-C18:1) [cytosol] + 0.012747 Phosphatidylethanolamine (dioctadec-11-enoyl, n-C18:1) [periplasm] + 0.005707 Phosphatidylglycerol (dihexadecanoyl, n-C16:0) [cytosol] + 0.004892 Phosphatidylglycerol (dihexadecanoyl, n-C16:0) [periplasm] + 0.004439 Phosphatidylglycerol (dihexadec-9-enoyl, n-C16:1) [cytosol] + 0.003805 Phosphatidylglycerol (dihexadec-9-enoyl, n-C16:1) [periplasm] + 0.002288 Phosphatidylglycerol (dioctadec-11-enoyl, n-C18:1) [cytosol] + 0.001961 Phosphatidylglycerol (dioctadec-11-enoyl, n-C18:1) [periplasm] + 0.180021 L-Phenylalanine [cytosol] + 0.000223 Protoheme [cytosol] + 0.214798 L-Proline [cytosol] + 0.03327 Putrescine [cytosol] + 0.000223 Pyridoxal 5'-phosphate [cytosol] + 0.000223 Ubiquinol-8 [cytosol] + 0.000223 Riboflavin [cytosol] + 0.209684 L-Serine [cytosol] + 0.000223 Siroheme [cytosol] + 0.004126 Sulfate [cytosol] + 0.006744 Spermidine [cytosol] + 9.8e-05 Succinyl-CoA [cytosol] + 0.000223 5,6,7,8-Tetrahydrofolate [cytosol] + 0.000223 Thiamine diphosphate [cytosol] + 0.246506 L-Threonine [cytosol] + 0.055234 L-Tryptophan [cytosol] + 0.133993 L-Tyrosine [cytosol] + 5.5e-05 Undecaprenyl diphosphate [cytosol] + 0.140101 UTP [cytosol] + 0.411184 L-Valine [cytosol] + 0.000324 Zinc [cytosol] => 53.95 ADP [cytosol] + 53.95 H+ [cytosol] + 53.9459 Phosphate [cytosol] + 0.749831 Diphosphate [cytosol]

Biomass reaction E. coli biomass objective function (iJO1366) - core - with 53.95 GAM estimate: 0.000223 10-Formyltetrahydrofolate [cytosol] + 2.6e-05 [2Fe-2S] iron-sulfur cluster [cytosol] + 0.000223 2-Octaprenyl-6-hydroxyphenol [cytosol] + 0.00026 [4Fe-4S] iron-sulfur cluster [cytosol] + 0.513689 L-Alanine [cytosol] + 0.000223 S-Adenosyl-L-methionine [cytosol] + 0.295792 L-Arginine [cytosol] + 0.241055 L-Asparagine [cytosol] + 0.241055 L-Aspartate [cytosol] + 54.1248 ATP [cytosol] + 0.000122 Bis-molybdopterin guanine dinucleotide [cytosol] + 2e-06 Biotin [cytosol] + 0.005205 Calcium [cytosol] + 0.005205 Chloride [cytosol] + 0.000576 Coenzyme A [cytosol] + 2.5e-05 Co2+ [cytosol] + 0.133508 CTP [cytosol] + 0.000709 Copper [cytosol] + 0.09158 L-Cysteine [cytosol] + 0.026166 DATP [cytosol] + 0.027017 DCTP [cytosol] + 0.027017 DGTP [cytosol] + 0.026166 DTTP [cytosol] + 0.000223 Flavin adenine dinucleotide oxidized [cytosol] + 0.006715 Fe2+ [cytosol] + 0.007808 Iron (Fe3+) [cytosol] + 0.26316 L-Glutamine [cytosol] + 0.26316 L-Glutamate [cytosol] + 0.612638 Glycine [cytosol] + 0.215096 GTP [cytosol] + 48.6015 H2O [cytosol] + 0.094738 L-Histidine [cytosol] + 0.290529 L-Isoleucine [cytosol] + 0.195193 Potassium [cytosol] + 0.019456 KDO(2)-lipid IV(A) [extracellular space] + 0.450531 L-Leucine [cytosol] + 0.343161 L-Lysine [cytosol] + 0.153686 L-Methionine [cytosol] + 0.008675 Magnesium [cytosol] + 0.000223 5,10-Methylenetetrahydrofolate [cytosol] + 0.000691 Manganese [cytosol] + 7e-06 Molybdate [cytosol] + 0.013894 Two disacharide linked murein units, pentapeptide crosslinked tetrapeptide (A2pm->D-ala) (middle of chain) [periplasm] + 0.001831 Nicotinamide adenine dinucleotide [cytosol] + 0.000447 Nicotinamide adenine dinucleotide phosphate [cytosol] + 0.013013 Ammonium [cytosol] + 0.000323 Nickel [cytosol] + 0.017868 Phosphatidylethanolamine (dihexadecanoyl, n-C16:0) [cytosol] + 0.045946 Phosphatidylethanolamine (dihexadecanoyl, n-C16:0) [periplasm] + 0.054154 Phosphatidylethanolamine (dihexadec-9enoyl, n-C16:1) [cytosol] + 0.02106 Phosphatidylethanolamine (dihexadec-9enoyl, n-C16:1) [periplasm] + 0.185265 L-Phenylalanine [cytosol] + 0.000223 Protoheme [cytosol] + 0.221055 L-Proline [cytosol] + 0.000223 Pyridoxal 5'-phosphate [cytosol] + 0.000223 Riboflavin [cytosol] + 0.215792 L-Serine [cytosol] + 0.000223 Siroheme [cytosol] + 0.004338 Sulfate [cytosol] + 0.000223 5,6,7,8-Tetrahydrofolate [cytosol] + 0.000223 Thiamine diphosphate [cytosol] + 0.253687 L-Threonine [cytosol] + 0.056843 L-Tryptophan [cytosol] + 0.137896 L-Tyrosine [cytosol] + 5.5e-05 Undecaprenyl diphosphate [cytosol] + 0.144104 UTP [cytosol] + 0.423162 L-Valine [cytosol] + 0.000341 Zinc [cytosol] => 53.95 ADP [cytosol] + 53.95 H+ [cytosol] + 53.9457 Phosphate [cytosol] + 0.773903 Diphosphate [cytosol]